Pathway: molybdopterin biosynthesis
Organism: Rhodospirillum rubrum (strain ATCC 11170 / ATH 1.1.1 / DSM 467 / LMG 4362 / NCIMB 8255 / S1)

Class: Cofactor biosynthesis

Member: Cyclic pyranopterin monophosphate synthase, gene moaC (Rru_A2813), UniProt Q2RQI5, EC 4.6.1.17
  (8S)-3',8-cyclo-7,8-dihydroguanosine 5'-triphosphate = cyclic pyranopterin phosphate + diphosphate [RHEA:49580]
  Evidence for the pathway: by sequence model
